MNXR203661: reaction in the MetaNetX namespace

Reaction: CMP (MNXM1103302) + an alpha-Neu5Ac-(2->6)-beta-D-Gal-(1->4)-beta-D-GlcNAc6S derivative (MNXM1561499) = CMP-N-acetyl-beta-neuraminate (MNXM1103953) + a beta-D-galactosyl-(1->4)-N-acetyl-beta-D-6-sulfooxy-glucosaminyl derivative (MNXM1133185)
Not balanced or not checked.
Compounds:
- CMP (MNXM1103302; chebi:60377), C9H12N3O8P, charge -2, SMILES NC1=NC(=O)N([C@@H]2O[C@H](COP(=O)([O-])[O-])[C@@H](O)[C@H]2O)C=C1
- an alpha-Neu5Ac-(2->6)-beta-D-Gal-(1->4)-beta-D-GlcNAc6S derivative (MNXM1561499; chebi:232694), C25H39N2O22S*, charge -2, SMILES [*]O[C@@H]1O[C@H](COS(=O)(=O)[O-])[C@@H](O[C@@H]2O[C@H](CO[C@]3(C(=O)[O-])C[C@H](O)[C@@H](NC(C)=O)[C@H]([C@H](O)[C@H](O)CO)O3)[C@H](O)[C@H](O)[C@H]2O)[C@H](O)[C@H]1NC(C)=O
- CMP-N-acetyl-beta-neuraminate (MNXM1103953; chebi:57812), C20H29N4O16P, charge -2, SMILES CC(=O)N[C@H]1[C@H]([C@H](O)[C@H](O)CO)O[C@](OP(=O)([O-])OC[C@H]2O[C@@H](N3C=CC(N)=NC3=O)[C@H](O)[C@@H]2O)(C(=O)[O-])C[C@@H]1O
- a beta-D-galactosyl-(1->4)-N-acetyl-beta-D-6-sulfooxy-glucosaminyl derivative (MNXM1133185; chebi:149663), C14H23NO14S*, charge -1, SMILES [*]O[C@@H]1O[C@H](COS(=O)(=O)[O-])[C@@H](O[C@@H]2O[C@H](CO)[C@H](O)[C@H](O)[C@H]2O)[C@H](O)[C@H]1NC(C)=O

The same reaction in each source database:
- Rhea 82903: a beta-D-galactosyl-(1->4)-N-acetyl-beta-D-6-sulfooxy-glucosaminyl derivative + CMP-N-acetyl-beta-neuraminate = an alpha-Neu5Ac-(2->6)-beta-D-Gal-(1->4)-beta-D-GlcNAc6S derivative + CMP + H(+)
